MIA (Homo sapiens): relations recorded in Comparative Toxicogenomics Database
Pathway Commons computed the links between genes from records about chemicals. Many just mean that two genes share a chemical or a treatment in the cited papers.

MIA has its expression controlled by NOG [PMID 27188386].
MIA is affected by 5-aza-2'-deoxycytidine [PMID 16367923]; Arsenic [PMID 25304211]; Manganese [PMID 17175027]; N(alpha)-methyl-L-tryptophan [PMID 31054353]; Resveratrol [PMID 23224687, 23557933]; Vitamin E [PMID 19244175]; aristolochic acid A [PMID 33212167]; benzo[a]pyrene [PMID 22316170]; bisphenol A [PMID 31601247]; butanal [PMID 26079696]; cisplatin [PMID 27392435]; dorsomorphin [PMID 27188386]; entinostat [PMID 27188386]; manganese(II) chloride [PMID 17175027, 28801915]; panobinostat [PMID 26272509, 27188386]; propanal [PMID 26079696]; trichostatin A [PMID 24935251, 26272509, 27188386]; valproic acid [PMID 24383497, 26272509, 27188386]; versicolorin A [PMID 32106047]; vorinostat [PMID 26272509, 27188386].